Pathway figure: Indirect antiviral activities of PARPs through immunomodulation
Paper: The Antiviral Activities of Poly-ADP-Ribose Polymerases. Mathilde Malgras, et al. Viruses. 2021 Apr;13(4):582. PMC8066025, F2
Candidate Homo sapiens genes, from OCR of the figure and alias matching: IFNG, PARP10, TANK, PARP14, PARP12, IRF3, STAT6, PARP9, DTX3L, PARP11

Caption: Indirect antiviral activities of PARPs through immunomodulation. PARP1 and PARP11-induced MARylation of the β-transducin repeat-containing protein (β-TrCP), an E3 ubiquitin ligase, promotes interferon alpha/beta receptor 1 (IFNAR1) ubiquitination and degradation (1). Concerning RNA virus sensing pathways, PARP13 overexpression enhances oligomerization of retinoic acid-inducible gene I (RIG-I) (2), which leads to robust activation of downstream antiviral signaling through the interferon regulatory factor 3 (IRF3) pathway. On the other hand, PARPs can also downregulate the antiviral defenses. PARP7 MARylates TANK-binding kinase 1 (TBK1), decreasing IRF3 activation and leading to impaired IFN production (3). Otherwise, PARP12 enhances the signaling cascade, leading to NF-κB activation, whereas PARP10 exerts negative feedback on this pathway through MARylation of NF-κB essential modulator (NEMO) (4). PARP13 mediates the degradation of several host IFN mRNAs (5), thereby acting as a negative feedback regulator of the interferon response. The PARP9–DTX3L complex is a direct binding partner of STAT-1, promoting STAT-1 phosphorylation and nuclear relocalization, thereby increasing ISG transcription and leading to amplification of the innate immune response (6). PARP14 specifically binds to STAT-6 responsive promoters (7), preventing STAT-6-mediated transcription. The inflammatory environment influences PARP9–DTX3L and PARP14 immunomodulatory properties. In the presence of the anti-inflammatory cytokine IL-4 (8), PARP14 carries out its own MARylation by an autocatalytic process that allows binding of STAT-6 and transcription activation. PARP9–DTX3L potentiates the response to IFN-γ by enhancing phosphorylation of STAT-1, whereas PARP14, by ADP-ribosylating STAT1, decreases the response while increasing phosphorylation of STAT-6, thereby promoting the anti-inflammatory response mediated by IL-4. PARP9–DTX3L can in turn inhibit MARylation of STAT-1 by PARP14.
